Reaction: PMF [side 1] + L-xylofuranose [side 1] = PMF [side 2] + L-xylofuranose [side 2]
Mass and charge balanced. Transport between compartments.
Compounds:
- PMF (MNXM01; mnx:PMF), H, charge 1, SMILES [H+]
- L-xylofuranose (MNXM734860; chebi:153065), C5H10O5, charge 0, SMILES OC[C@@H]1OC(O)[C@@H](O)[C@@H]1O

The same reaction in each source database:
- ModelSEED: H+ [outside] + L-Xylose [outside] = H+ [inside] + L-Xylose [inside]

Names: L-Xylose transport via proton symport

Source identifiers: ModelSEED rxn12620
MetaNetX MNXR137128
